BRL 41992
Rattus norvegicus, Comparative Toxicogenomics Database, MeSH C072126

Interactions in context:
- BRL 41992 binds to and results in decreased activity of ADRA2A protein (PMID 8397342)
